GDP-D-mannose + Triacylated phosphatidyl-myo-inositol dimannoside <=> GDP + Triacylated phosphatidyl-myo-inositol trimannoside
KEGG reaction R11994

[Equation]
GDP-D-mannose + Triacylated phosphatidyl-myo-inositol dimannoside <=> GDP + Triacylated phosphatidyl-myo-inositol trimannoside

[Pathways]
Lipoarabinomannan (LAM) biosynthesis (map00571)
Metabolic pathways (map01100)

[Enzymes]
(EC 2.4.1.-)

[Orthologs]
alpha-1,6-mannosyltransferase (pimC, K14335)
